Compound: 2,6-Dimethoxyphenol
KEGG compound C10787
Also called: Pyrogallol 1,3-dimethyl ether

[Properties]
  Formula: C8H10O3
  Exact mass: 154.0630
  Mol weight: 154.16

[Cross-references]
  CAS: 91-10-1
  PubChem: 12970
  ChEBI: 955
  KNApSAcK: C00002646 C00032269
  PDB-CCD: 3DM[PDBj]
  NIKKAJI: J27.321J
